ModelSEED biochemistry: EC 1.12.98

7 reactions.

Reduced coenzyme F420 => Coenzyme F420 + H2
  Hydrogen:Coenzyme F420 oxidoreductase, rxn06299; EC 1.12.98.1; dG'0 -33.2 +/- 2.1 kcal/mol (dGPredictor); KEGG R03025; also called Hydrogen:(acceptor) oxidoreductase
Reduced coenzyme F420 => H2 + coenzyme F420-2
  F420-reducing hydrogenase, rxn19324; EC 1.12.98.1; dG'0 -33.2 +/- 2.1 kcal/mol (dGPredictor); MetaCyc COENZYME-F420-HYDROGENASE-RXN; also called 8-hydroxy-5-deazaflavin-reducing hydrogenase; coenzyme F420 hydrogenase; coenzyme F420-dependent hydrogenase; hydrogen:coenzyme F420 oxidoreductase
H2 + Oxidized-Factor-F420 <=> Reduced-Factor-F420
  unnamed reaction, rxn46893; EC 1.12.98.1; MetaCyc COENZYME-F420-HYDROGENASE-RXN
H+ + Coenzyme F420 + 5,10-Methylenetetrahydromethanopterin <=> Reduced coenzyme F420 + 5,10-Methenyltetrahydromethanopterin
  5,10-Methylenetetrahydromethanopterin:coenzyme-F420 oxidoreductase, rxn03079; EC 1.12.98.2, 1.5.98.1, 1.5.99.9; KEGG R04456
5,10-Methenyltetrahydromethanopterin + H2 <=> H+ + 5,10-Methylenetetrahydromethanopterin
  hydrogen:N5,N10-methenyltetraydromethanopterin oxidoreductase, rxn06696; EC 1.12.98.2; KEGG R04455; MetaCyc H2-METHYLENE-THMPT-DEHYDRO-RXN; Rhea 20017, 20018, 20019, 20020; also called 5,10-methenyltetrahydromethanopterin hydrogenase; H2-forming N5,N10-methylenetetrahydromethanopterin dehydrogenase; N5,N10-methenyltetrahydromethanopterin hydrogenase; hydrogen:5,10-methenyltetrahydromethanopterin oxidoreductase
H2 + Polysulfide <=> H2S
  H2:polysulfide oxidoreductase, rxn40203; EC 1.12.98.4; KEGG R10390; not balanced as written (MI:H:-3/S:-2|CI:-1)
H2S => H2
  unnamed reaction, rxn42066; EC 1.12.98.4; dG'0 10.9 +/- 0.0 kcal/mol (Group contribution); MetaCyc RXN-8269; not balanced as written (MI:H:-1/S:1|CI:-1)